Organism: Thermococcus gammatolerans (strain DSM 15229 / JCM 11827 / EJ3)

Member: Phosphopantetheine adenylyltransferase, gene coaD (TGAM_0273), UniProt C5A3G3, EC 2.7.7.3
  (R)-4'-phosphopantetheine + ATP + H(+) = 3'-dephospho-CoA + diphosphate [RHEA:19801]
  Location: Cytoplasm
  Evidence for the pathway: by sequence model
Member: Probable L-aspartate decarboxylase, gene mfnA (TGAM_2137), UniProt C5A2X8, EC 4.1.1.11
  L-aspartate + H(+) = beta-alanine + CO2 [RHEA:19497]
  Cofactors: pyridoxal 5'-phosphate
  Evidence for the pathway: by sequence model

Pathway: coenzyme A biosynthesis (cofactor biosynthesis) in Thermococcus gammatolerans (strain DSM 15229 / JCM 11827 / EJ3).
